Organism: Brucella anthropi (strain ATCC 49188 / DSM 6882 / CCUG 24695 / JCM 21032 / LMG 3331 / NBRC 15819 / NCTC 12168 / Alc 37) (Ochrobactrum anthropi)

Sub-pathway: glycine from L-serine
Step 1 of 1: Serine hydroxymethyltransferase, gene glyA (Oant_2530), UniProt A6X1Y9, EC 2.1.2.1
  (6R)-5,10-methylene-5,6,7,8-tetrahydrofolate + glycine + H2O = (6S)-5,6,7,8-tetrahydrofolate + L-serine [RHEA:15481]
  Cofactors: pyridoxal 5'-phosphate
  Location: Cytoplasm
  Evidence for the pathway: by sequence model

Pathway: glycine biosynthesis (amino-acid biosynthesis) in Brucella anthropi (strain ATCC 49188 / DSM 6882 / CCUG 24695 / JCM 21032 / LMG 3331 / NBRC 15819 / NCTC 12168 / Alc 37) (Ochrobactrum anthropi).
